AAA-ATPase Superfamily (Transporter Classification Database)
============================================================

These ATPase are found as coomponents of several protein secretion systems as well as synaptosomal fusion systems. All of these systems are multi-component systems where the ATPases play energizing roles. See Miller JM, Enemark EJ., Fundamental Characteristics of AAA+ Protein Family Structure and Function. Archaea. 2016 PMID: 27703410.
1.F.1 - The Synaptosomal Vesicle Fusion Pore (SVF-Pore) Family1.R.1 - The Membrane Contact Site (MCS) Family
3.A.1 - The ATP-binding Cassette (ABC) Superfamily
3.A.16 - The Endoplasmic Reticular Retrotranslocon (ER-RT) Family
3.A.20 - The Peroxisomal Protein Importer (PPI) Family
3.A.24 - The Type VII or ESX Protein Secretion System (T7SS) Family
3.A.25 - The Symbiont-specific ERAD-like Machinery (SELMA) Family
3.A.28 - The AAA-ATPase, Bcs1 (Bcs1) Family
3.A.29 - The Mitochondrial Inner Membrane i-AAA Protease Complex (MIMP) Familly
3.A.31 - The Endosomal Sorting Complexes Required for Transport III (ESCRT-III) Family